Olfr316 (MGI:MGI:3030150)
GO-CAM causal activity model. Organism: Mus musculus.

Annotated activities:
- Or2ak4 acts causally upstream of or within sensory perception of smell [PMID 14611657]
- Or2ak4 acts causally upstream of or within G protein-coupled receptor signaling pathway [PMID 14611657]
- Or2ak4 has olfactory receptor activity [PMID 14611657]
Other statements:
- Or2ak4 (located in membrane) [PMID 14611657]